# Camostat
KEGG drug group DG00165

## Class
* Blood modifier agent
* DG02016  Hemostatics
* DG02012  Antifibrinolytic
* DG01990  Serine protease inhibitor

## Members
* D07606  Camostat (INN)
* D01766  Camostat mesilate (JP19)  <JP>

## Comment
* ATC code: B02AB04
